# TNRC18
Organism: Homo sapiens
Identifier: O15417
Protein name: Trinucleotide repeat-containing gene 18 protein

Regulation collected from pathway and interaction resources:
RUNX1 (Runt-related transcription factor 1) regulates transcription of TNRC18 [PAZAR, ReMap, DoRothEA confidence B; PMID 20019798]

Intercellular roles and location: intracellular